Pathway: Mycotoxin biosynthesis
Organism: Trichophyton mentagrophytes (strain ATCC MYA-4681 / CBS 112371) (Arthroderma benhamiae)

Class: Mycotoxin biosynthesis

Member: Aminotransferase swnA, gene swnA, UniProt D4AU29, EC 2.6.1.-
  Cofactors: pyridoxal 5'-phosphate
  Function: Aminotransferase; part of the gene cluster that mediates the biosynthesis of swainsonine (SW), a cytotoxic fungal alkaloid and a potential cancer therapy drug (PubMed:28381497). Swainsonine production occurs via a multibranched pathway and is dispensable for fungal colonization of plants and infection of insect hosts (By similarity). The first step of swainsonine biosynthesis is the production of the precursor pipecolic acid (PA) via conversion of L-lysine (Lys) to 1-piperideine-6-carboxylate (P6C) by the aminotransferase swnA, the latter being further reduced to PA by the reductase swnR (By similarity). The PKS-NRPS hybrid synthetase swnK uptakes and condensates PA and malonyl-CoA with and without skipping of the ketoreductase (KR) domain in order to produce 3 intermediates, 1-oxoindolizidine, (1S)-1-hydroxyindolizin, and (1R)-1-hydroxyindolizine; with the transisomer (1S)-1-hydroxyindolizin being predominant (By similarity). The terminal thioester reductase (TE) domain of swnK is involved in reduction of the thioester bond to release the intermediate aldehydes (By similarity). The oxidoreductase swnN could contribute to the reduction of 1-oxoindolizidine to (1S)-1-hydroxyindolizin and (1R)-1-hydroxyindolizine, contributing to the major route of SW production (By similarity). The dioxygenase swnH2 would be responsible for the oxidization of (1R)-1-hydroxyindolizine into (1R,2S)-1,2-dihydroxyindolizine and of (1S)-1-hydroxyindolizin to yield both (1R,2S)-1,2-dihydroxyindolizine and (1S,2S)-1,2-dihydroxyindolizine (By similarity). The dioxygenase swnH1 then performs the conversion of the 1,2-dihydroxyindolizine epimers to SW (By similarity).
  Evidence for the pathway: curator inference (PMID:28381497)
Member: Dioxygenase swnH1, gene swnH1, UniProt D4AU26, EC 1.14.11.-
  Cofactors: Fe cation
  Function: Dioxygenase; part of the gene cluster that mediates the biosynthesis of swainsonine (SW), a cytotoxic fungal alkaloid and a potential cancer therapy drug (PubMed:28381497). Swainsonine production occurs via a multibranched pathway and is dispensable for fungal colonization of plants and infection of insect hosts (By similarity). The first step of swainsonine biosynthesis is the production of the precursor pipecolic acid (PA) via conversion of L-lysine (Lys) to 1-piperideine-6-carboxylate (P6C) by the aminotransferase swnA, the latter being further reduced to PA by the reductase swnR (By similarity). The PKS-NRPS hybrid synthetase swnK uptakes and condensates PA and malonyl-CoA with and without skipping of the ketoreductase (KR) domain in order to produce 3 intermediates, 1-oxoindolizidine, (1S)-1-hydroxyindolizin, and (1R)-1-hydroxyindolizine; with the transisomer (1S)-1-hydroxyindolizin being predominant (By similarity). The terminal thioester reductase (TE) domain of swnK is involved in reduction of the thioester bond to release the intermediate aldehydes (By similarity). The oxidoreductase swnN could contribute to the reduction of 1-oxoindolizidine to (1S)-1-hydroxyindolizin and (1R)-1-hydroxyindolizine, contributing to the major route of SW production (By similarity). The dioxygenase swnH2 would be responsible for the oxidization of (1R)-1-hydroxyindolizine into (1R,2S)-1,2-dihydroxyindolizine and of (1S)-1-hydroxyindolizin to yield both (1R,2S)-1,2-dihydroxyindolizine and (1S,2S)-1,2-dihydroxyindolizine (By similarity). The dioxygenase swnH1 then performs the conversion of the 1,2-dihydroxyindolizine epimers to SW (By similarity).
  Evidence for the pathway: curator inference (PMID:28381497)
Member: Dioxygenase swnH2, gene swnH2, UniProt D4AU30, EC 1.14.11.-
  Cofactors: Fe cation
  Function: Aminotransferase; part of the gene cluster that mediates the biosynthesis of swainsonine (SW), a cytotoxic fungal alkaloid and a potential cancer therapy drug (PubMed:28381497). Swainsonine production occurs via a multibranched pathway and is dispensable for fungal colonization of plants and infection of insect hosts (By similarity). The first step of swainsonine biosynthesis is the production of the precursor pipecolic acid (PA) via conversion of L-lysine (Lys) to 1-piperideine-6-carboxylate (P6C) by the aminotransferase swnA, the latter being further reduced to PA by the reductase swnR (By similarity). The PKS-NRPS hybrid synthetase swnK uptakes and condensates PA and malonyl-CoA with and without skipping of the ketoreductase (KR) domain in order to produce 3 intermediates, 1-oxoindolizidine, (1S)-1-hydroxyindolizin, and (1R)-1-hydroxyindolizine; with the transisomer (1S)-1-hydroxyindolizin being predominant (By similarity). The terminal thioester reductase (TE) domain of swnK is involved in reduction of the thioester bond to release the intermediate aldehydes (By similarity). The oxidoreductase swnN could contribute to the reduction of 1-oxoindolizidine to (1S)-1-hydroxyindolizin and (1R)-1-hydroxyindolizine, contributing to the major route of SW production (By similarity). The dioxygenase swnH2 would be responsible for the oxidization of (1R)-1-hydroxyindolizine into (1R,2S)-1,2-dihydroxyindolizine and of (1S)-1-hydroxyindolizin to yield both (1R,2S)-1,2-dihydroxyindolizine and (1S,2S)-1,2-dihydroxyindolizine (By similarity). The dioxygenase swnH1 then performs the conversion of the 1,2-dihydroxyindolizine epimers to SW (By similarity).
  Evidence for the pathway: curator inference (PMID:28381497)
Member: PKS-NRPS hybrid synthetase swnK, gene swnK, UniProt D4AU31, EC 2.3.1.-
  L-pipecolate + malonyl-CoA + 2 NADPH + 4 H(+) => (8aS)-octahydroindolizin-1-one + CO2 + 2 NADP(+) + CoA + 2 H2O [RHEA:65392]
  L-pipecolate + malonyl-CoA + 3 NADPH + 5 H(+) => (1R,8aS)-octahydroindolizin-1-ol + CO2 + 3 NADP(+) + CoA + 2 H2O [RHEA:67128]
  L-pipecolate + malonyl-CoA + 3 NADPH + 5 H(+) => (1S,8aS)-octahydroindolizin-1-ol + CO2 + 3 NADP(+) + CoA + 2 H2O [RHEA:67132]
  Function: PKS-NRPS hybrid synthetase; part of the gene cluster that mediates the biosynthesis of swainsonine (SW), a cytotoxic fungal alkaloid and a potential cancer therapy drug (PubMed:28381497). Swainsonine production occurs via a multibranched pathway and is dispensable for fungal colonization of plants and infection of insect hosts (By similarity). The first step of swainsonine biosynthesis is the production of the precursor pipecolic acid (PA) via conversion of L-lysine (Lys) to 1-piperideine-6-carboxylate (P6C) by the aminotransferase swnA, the latter being further reduced to PA by the reductase swnR (By similarity). The PKS-NRPS hybrid synthetase swnK uptakes and condensates PA and malonyl-CoA with and without skipping of the ketoreductase (KR) domain in order to produce 3 intermediates, 1-oxoindolizidine, (1S)-1-hydroxyindolizin, and (1R)-1-hydroxyindolizine; with the transisomer (1S)-1-hydroxyindolizin being predominant (By similarity). The terminal thioester reductase (TE) domain of swnK is involved in reduction of the thioester bond to release the intermediate aldehydes (By similarity). The oxidoreductase swnN could contribute to the reduction of 1-oxoindolizidine to (1S)-1-hydroxyindolizin and (1R)-1-hydroxyindolizine, contributing to the major route of SW production (By similarity). The dioxygenase swnH2 would be responsible for the oxidization of (1R)-1-hydroxyindolizine into (1R,2S)-1,2-dihydroxyindolizine and of (1S)-1-hydroxyindolizin to yield both (1R,2S)-1,2-dihydroxyindolizine and (1S,2S)-1,2-dihydroxyindolizine (By similarity). The dioxygenase swnH1 then performs the conversion of the 1,2-dihydroxyindolizine epimers to SW (By similarity).
  Evidence for the pathway: curator inference (PMID:28381497)
Member: Oxidoreductase swnN, gene swnN, UniProt D4AU28, EC 1.3.1.-
  Function: Aminotransferase; part of the gene cluster that mediates the biosynthesis of swainsonine (SW), a cytotoxic fungal alkaloid and a potential cancer therapy drug (PubMed:28381497). Swainsonine production occurs via a multibranched pathway and is dispensable for fungal colonization of plants and infection of insect hosts (By similarity). The first step of swainsonine biosynthesis is the production of the precursor pipecolic acid (PA) via conversion of L-lysine (Lys) to 1-piperideine-6-carboxylate (P6C) by the aminotransferase swnA, the latter being further reduced to PA by the reductase swnR (By similarity). The PKS-NRPS hybrid synthetase swnK uptakes and condensates PA and malonyl-CoA with and without skipping of the ketoreductase (KR) domain in order to produce 3 intermediates, 1-oxoindolizidine, (1S)-1-hydroxyindolizin, and (1R)-1-hydroxyindolizine; with the transisomer (1S)-1-hydroxyindolizin being predominant (By similarity). The terminal thioester reductase (TE) domain of swnK is involved in reduction of the thioester bond to release the intermediate aldehydes (By similarity). The oxidoreductase swnN could contribute to the reduction of 1-oxoindolizidine to (1S)-1-hydroxyindolizin and (1R)-1-hydroxyindolizine, contributing to the major route of SW production (By similarity). The dioxygenase swnH2 would be responsible for the oxidization of (1R)-1-hydroxyindolizine into (1R,2S)-1,2-dihydroxyindolizine and of (1S)-1-hydroxyindolizin to yield both (1R,2S)-1,2-dihydroxyindolizine and (1S,2S)-1,2-dihydroxyindolizine (By similarity). The dioxygenase swnH1 then performs the conversion of the 1,2-dihydroxyindolizine epimers to SW (By similarity).
  Evidence for the pathway: curator inference (PMID:28381497)
Member: Oxidoreductase swnR, gene swnR, UniProt D4AN96, EC 1.5.3.7
  L-1-piperideine-6-carboxylate + H2O2 + H(+) => L-pipecolate + O2 [RHEA:11992]
  Function: Oxidoreductase; part of the gene cluster that mediates the biosynthesis of swainsonine (SW), a cytotoxic fungal alkaloid and a potential cancer therapy drug (PubMed:28381497). Swainsonine production occurs via a multibranched pathway and is dispensable for fungal colonization of plants and infection of insect hosts (By similarity). The first step of swainsonine biosynthesis is the production of the precursor pipecolic acid (PA) via conversion of L-lysine (Lys) to 1-piperideine-6-carboxylate (P6C) by the aminotransferase swnA, the latter being further reduced to PA by the reductase swnR (By similarity). The PKS-NRPS hybrid synthetase swnK uptakes and condensates PA and malonyl-CoA with and without skipping of the ketoreductase (KR) domain in order to produce 3 intermediates, 1-oxoindolizidine, (1S)-1-hydroxyindolizin, and (1R)-1-hydroxyindolizine; with the transisomer (1S)-1-hydroxyindolizin being predominant (By similarity). The terminal thioester reductase (TE) domain of swnK is involved in reduction of the thioester bond to release the intermediate aldehydes (By similarity). The oxidoreductase swnN could contribute to the reduction of 1-oxoindolizidine to (1S)-1-hydroxyindolizin and (1R)-1-hydroxyindolizine, contributing to the major route of SW production (By similarity). The dioxygenase swnH2 would be responsible for the oxidization of (1R)-1-hydroxyindolizine into (1R,2S)-1,2-dihydroxyindolizine and of (1S)-1-hydroxyindolizin to yield both (1R,2S)-1,2-dihydroxyindolizine and (1S,2S)-1,2-dihydroxyindolizine (By similarity). The dioxygenase swnH1 then performs the conversion of the 1,2-dihydroxyindolizine epimers to SW (By similarity).
  Evidence for the pathway: curator inference (PMID:28381497)
